MAPK7 (mitogen-activated protein kinase 7)
Signalling relations curated in SPIKE. Organism: Homo sapiens.

- Member of: ERK (family)
- Upstream: MAP2K5 activates (+) MAPK7 by phosphorylation [Mody 2003, PMID 12628002]
- Upstream: MIR143 inhibits (-) MAPK7 by mrna stability [Clape 2009, PMID 19855844] [Takagi 2009, PMID 19439999] [Lui 2007, PMID 17616659]
- Downstream: MAPK7 activates (+) MYC by phosphorylation [Rodriguez-Berriguete 2012, PMID 22046506] [English 1998, PMID 9461566]
- Downstream: MAPK7 inhibits (-) RCAN1 by phosphorylation. phosphorylated MCIP1 dissociates from calcineurin and binds with 14-3-3, thereby relieving its inhibitory effect on calcineurin activity [Abbasi 2006, PMID 16415348]
- Downstream: MAPK7 activates (+) ELK4 by phosphorylation [Kamakura 1999, PMID 10473620]
- Downstream: MAPK7 activates (+) NR4A1 by phosphorylation [Fujii 2008, PMID 18429814]
- Interacts with: MEF2C (IP) [PMID 16189514]; YWHAB (IP) [PMID 16189514]; MAP2K5 (IP) [PMID 7759517, 16189514]; PKN1 (IP) [PMID 12761180]; RAF1 (IP) [PMID 16189514]; GOLGB1 (Y2H) [PMID 20936779]; MEF2A (IP) [PMID 16189514]; SGK1 (IP) [PMID 16189514]; GJA1 (IP) [PMID 16189514]